A KEGG ortholog group

Reactions catalysed
D-Ribulose 5-phosphate + Formaldehyde <=> D-arabino-Hex-3-ulose 6-phosphate (R05338)
5,6,7,8-Tetrahydromethanopterin + Formaldehyde <=> 5,10-Methylenetetrahydromethanopterin + H2O (R08058)

Pathways
Pentose phosphate pathway (map00030)
Methane metabolism (map00680)
Metabolic pathways (map01100)
Microbial metabolism in diverse environments (map01120)
Carbon metabolism (map01200)
Biosynthesis of amino acids (map01230)

Modules
Formaldehyde assimilation, ribulose monophosphate pathway (M00345)
Pentose phosphate pathway, archaea, fructose-6P => ribose-5P (M00580)

Functional classification
Enzymes > 4. Lyases > 4.1  Carbon-carbon lyases > 4.1.2  Aldehyde-lyases > 4.1.2.43  3-hexulose-6-phosphate synthase
Enzymes > 4. Lyases > 4.2  Carbon-oxygen lyases > 4.2.1  Hydro-lyases > 4.2.1.147  5,6,7,8-tetrahydromethanopterin hydro-lyase

Name of this ortholog: bifunctional enzyme Fae/Hps
KEGG ortholog K13812
Symbol: fae-hps
EC: 4.2.1.147, 4.1.2.43

Cross-references
COG: COG1795 COG0269

References
Grochowski LL et al. Ribose-5-phosphate biosynthesis in Methanocaldococcus jannaschii occurs in the absence of a pentose-phosphate pathway. J Bacteriol 187:7382-9 (2005) doi:10.1128/JB.187.21.7382-7389.2005
